Organisms with evidence: Streptomyces fradiae, Micromonospora rosaria
Source: MetaCyc
The source copy stores no step order; order and directions below are inferred from shared metabolites.

Reaction steps:
1. 2 malonyl-CoA + 5 (S)-methylmalonyl-CoA + 7 NADPH + 15 H+ + (2S)-ethylmalonyl-CoA => tylactone + 8 coenzyme A + 8 CO2 + 3 H2O + 7 NADP+ (EC 2.3.1.-)
   enzyme: tylactone thioesterase [Streptomyces fradiae], encoded by tylO (Q54145)
   enzyme: tylactone synthase [Streptomyces fradiae], encoded by tylGI (O33954) + tylGII (O33955) + tylGIII (O33956) + tylGIV (O33957) + tylGV (O33958)
2. dTDP-D-desosamine + tylactone => 20-deoxo-20-dihydro-12,13-deepoxyrosamicin + dTDP + H+ (EC 2.4.1.-)
   no enzyme is linked to this step in the database
3. 20-deoxo-20-dihydro-12,13-deepoxyrosamicin + oxygen + NADPH + H+ => 20-deoxo-20-dihydrorosamicin + NADP+ + H2O (EC 1.14.13.-)
   enzyme: 20-deoxo-20-dihydro-12,13-deepoxyrosamicin 12,13 epoxidase [Micromonospora rosaria], encoded by rosD (I7GVG4)
4. 20-deoxo-20-dihydrorosamicin + oxygen + NADPH + H+ => 20-dihydrorosamicin + NADP+ + H2O (EC 1.14.13.-)
   enzyme: 20-deoxo-20-dihydrorosamicin 20-hydroxylase [Micromonospora rosaria], encoded by rosC (I7HHD0)
5. 20-dihydrorosamicin + oxygen + NADPH + H+ => rosamicin + NADP+ + 2 H2O (EC 1.14.13.-)
   enzyme: 20-dihydrorosamicin 20-dehydrogenase [Micromonospora rosaria], encoded by rosC (I7HHD0)

Genes (8): tylO, tylGI, tylGII, tylGIII, tylGIV, tylGV, rosD, rosC

The pathway described above is: rosamicin biosynthesis

Identifier: PWY-7677
Pathway class: Macrolide Antibiotic Biosynthesis
Expected taxonomic range: Bacteria
